MNXR156209: CDP-ethanolamine: diacylglycerol ethanolamine phosphotransferase (20:5(5Z,8Z,11Z,14Z,17Z)/20:4(5Z,8Z,11Z,14Z))

Reaction: 1,2-Diacyl-sn-glycerol(20:5(5Z,8Z,11Z,14Z,17Z)/20:4(5Z,8Z,11Z,14Z)) (MNXM1091573) + CDP-ethanolamine (MNXM1103456) = Phosphatidylethanolamine(20:5(5Z,8Z,11Z,14Z,17Z)/20:4(5Z,8Z,11Z,14Z)) (MNXM1093907) + CMP (MNXM1103302)
Not balanced or not checked.
Compounds:
- 1,2-Diacyl-sn-glycerol(20:5(5Z,8Z,11Z,14Z,17Z)/20:4(5Z,8Z,11Z,14Z)) (MNXM1091573; biggM:12dgr205n3204n6)
- CDP-ethanolamine (MNXM1103456; chebi:57876), C11H19N4O11P2, charge -1, SMILES NC1=NC(=O)N([C@@H]2O[C@H](COP(=O)([O-])OP(=O)([O-])OCC[NH3+])[C@@H](O)[C@H]2O)C=C1
- Phosphatidylethanolamine(20:5(5Z,8Z,11Z,14Z,17Z)/20:4(5Z,8Z,11Z,14Z)) (MNXM1093907; biggM:pe205n3204n6)
- CMP (MNXM1103302; chebi:60377), C9H12N3O8P, charge -2, SMILES NC1=NC(=O)N([C@@H]2O[C@H](COP(=O)([O-])[O-])[C@@H](O)[C@H]2O)C=C1

The same reaction in each source database:
- BiGG ETHAPT_EPA_ARA_c (CDP-ethanolamine: diacylglycerol ethanolamine phosphotransferase (20:5(5Z,8Z,11Z,14Z,17Z)/20:4(5Z,8Z,11Z,14Z))): CMP C9H12N3O8P + H+ + Phosphatidylethanolamine(20:5(5Z,8Z,11Z,14Z,17Z)/20:4(5Z,8Z,11Z,14Z)) = CDPethanolamine C11H19N4O11P2 + 1,2-Diacyl-sn-glycerol(20:5(5Z,8Z,11Z,14Z,17Z)/20:4(5Z,8Z,11Z,14Z))
